Regulon: MerR regulon
Species: Aeromonas salmonicida subsp. salmonicida A449
Database: RegPrecise 3
Biological process: Mercury resistance
Effector: Mercury ion, (Hg2+)
Regulator family: MerR
Regulator locus tag: ASA_P4G087
Regulog: MerR - Psychromonadaceae/Aeromonadales
Regulator type: Transcription factor
Regulation mode: activator
Size: 7 genes in 1 operons
Method: comparative genomics reconstruction; positions are relative to the first gene's start codon

Regulated operons:
- merT-merP-merC-merA-merD-merE-PF00563. Site: ACTCCGTACATGAGTACGGAAG at -9 (score 6.3). Genes: merT (ASA_P4G088): Mercury uptake inner membane protein; merP (ASA_P4G089): Periplasmic mercury(+2) binding protein; merC (ASA_P4G090): Mercury uptake inner membane protein; merA (ASA_P4G091): Mercuric ion reductase (EC 1.16.1.1); merD (ASA_P4G092): Mercuric resistance operon coregulator; merE (ASA_P4G093): Putative mercury resistance protein; PF00563 (ASA_P4G094): Diguanylate phosphodiesterase, EAL domain.
